Ndufs4 PMID:26437605
Organism: Mus musculus
Type: Gene Ontology causal activity model
Gene products: Ndufs4

Activities:
1. activity of Ndufs4 [mutant phenotype: PMID 26437605]
   is causally upstream of or within cellular response to oxygen levels [mutant phenotype: PMID 26437605]